# Deleted entry
EC 4.2.1.89
Class: Lyases > Carbon-oxygen lyases > Hydro-lyases

[Comment]
  Deleted entry: carnitine dehydratase. The activity has now been shown to be due to EC 2.8.3.21, L-carnitine CoA-transferase and EC 4.2.1.149, crotonobetainyl-CoA hydratase.

[History]
  EC 4.2.1.89 created 1989, deleted 2014
